A compound

[Properties]
  Formula: C13H16N2O
  Exact mass: 216.1263
  Mol weight: 216.28

[Reactions]
  Harmaline <=> this compound (R08486, EC 1.5.-.-)

[Pathways]
  Indole alkaloid biosynthesis (map00901)
  Biosynthesis of alkaloids derived from shikimate pathway (map01063)

[Classification]
  Phytochemical compounds > Alkaloids > Alkaloids derived from tryptophan and anthranilic acid > Indole alkaloids

Name of this compound: Tetrahydroharmine
KEGG compound C09243

[Cross-references]
  CAS: 17019-01-1
  PubChem: 11434
  ChEBI: 9485
  KNApSAcK: C00001774
  NIKKAJI: J512.276G
